STX11 (syntaxin 11)
Signalling relations curated in SPIKE. Organism: Homo sapiens.

- Interacts with: STX11 (Y2H) [PMID 16189514]; STX11 (Y2H) [PMID 16189514]; SLC38A2 (IP) [PMID 16169070]; TAF6L (IP) [PMID 16189514, 16713569]; SNX3 (IP) [PMID 16169070]; PSMA3 (IP) [PMID 16169070, 16713569]; SNAP25 (IP) [PMID 16169070, 16189514]; VAMP2 (IP) [PMID 16189514]; PSMC3 (IP) [PMID 16169070, 16713569]; CCNK (IP) [PMID 16189514, 16713569]; SNAP23 (IP) [PMID 16189514]